Organism: Homo sapiens

Steps:

Reaction 1: Defective LARGE does not transfer Xyl from UDP-Xyl to GlcA
Failed reaction: it does not take place, and no products form. Normal inputs: GlcA + UDP-Xyl
Location: cytosol
Defective catalyst: B4GAT1:LARGE mutants [Golgi membrane], lacking its normal UDP-xylosyltransferase activity
Glycosyltransferase-like protein LARGE (MIM:603590) is a bifunctional glycosyltransferase with both xylosyltransferase and beta-1,3-glucuronyltransferase activities involved in the biosynthesis of a phosphorylated O-mannosyl trisaccharide, a structure present in alpha-dystroglycan (DAG1; MIM:128239) which plays a key role in skeletal muscle function and regeneration. LARGE contains two substrate-specific GT-domains and belongs to the CAZy glycosyltransferase families GT8 and GT49. Defects in LARGE result in hypoglycosylation of DAG1 and cause several congenital muscular dystrophies (CMDs). Muscular dystrophy-dystroglycanopathy congenital with brain and eye anomalies A6 (MDDGA6; MIM:613154) is associated with brain anomalies, eye malformations, profound mental retardation, and death usually in the first years of life (Clement et al. 2008, Mercuri et al. 2009). Muscular dystrophy-dystroglycanopathy congenital with mental retardation B6 (MDDGB6; MIM:608840) is associated with profound mental retardation, white matter changes and structural brain abnormalities (Longman et al. 2003). Several mutations are known (MIM:603590) and include W495R and S331F (Clement et al. 2008, Mercuri et al. 2009).
Where:
  GlcA = D-glucopyranuronate
  UDP-Xyl = UDP-alpha-D-xylose(2-)
  B4GAT1:LARGE mutants = complex of LARGE mutants, N-acetyllactosaminide beta-1,3-N-acetylglucosaminyltransferase (B4GAT1)
  LARGE mutants = any of Glycosyltransferase-like protein LARGE1 ecNumber2.4.-.-/ecNumber {L-glutamic acid 509 mutated}, LARGE E669Gfs*26 (LARGE1), Glycosyltransferase-like protein LARGE1 ecNumber2.4.-.-/ecNumber {L-serine 331 mutated}, Glycosyltransferase-like protein LARGE1 ecNumber2.4.-.-/ecNumber {L-tryptophan 495 mutated}
  LARGE E669Gfs*26 (LARGE1): with Replacement of residues 669 to 693 by GVRPEVCRLWLEQSGSYHGAGCAGV
PMID: 19299310, 12966029, 19067344

Members (2): B4GAT1, LARGE1

Pathway: Defective LARGE causes MDDGA6 and MDDGB6
Reactome R-HSA-5083627

Part of: Diseases associated with O-glycosylation of proteins

Glycosyltransferase-like protein LARGE (MIM:603590) is a bifunctional glycosyltransferase with both xylosyltransferase and beta-1,3-glucuronyltransferase activities involved in the biosynthesis of a phosphorylated O-mannosyl trisaccharide, a structure present in alpha-dystroglycan (DAG1; MIM:128239) which plays a key role in skeletal muscle function and regeneration. LARGE contains two substrate-specific GT-domains and belongs to the CAZy glycosyltransferase families GT8 and GT49. Defects in LARGE result in hypoglycosylation of DAG1 and cause several congenital muscular dystrophies (CMDs). Muscular dystrophy-dystroglycanopathy congenital with brain and eye anomalies A6 (MDDGA6; MIM:613154) is associated with brain anomalies, eye malformations, profound mental retardation, and death usually in the first years of life (Clement et al. 2008, Mercuri et al. 2009). Muscular dystrophy-dystroglycanopathy congenital with mental retardation B6 (MDDGB6; MIM:608840) is associated with profound mental retardation, white matter changes and structural brain abnormalities (Longman et al. 2003).
PMID: 19299310, 12966029, 19067344